A compound

Properties:
  Formula: C24H40O5
  Exact mass: 408.2876
  Mol weight: 408.57

Pathways:
  Secondary bile acid biosynthesis (map00121)

Classification:
  Lipids > ST  Sterol lipids > ST04 Bile acids and derivatives > ST0401 C24 bile acids, alcohols, and derivatives

The compound described above: Hyocholate
KEGG compound C17649
Also called: Hyocholic acid; Iocholic acid; gamma-Muricholate; alpha-Hyocholic acid; 3alpha,6alpha,7alpha-Trihydroxy-5beta-cholan-24-oic acid; 6alpha-Hydroxychenodeoxycholic acid

Cross-references:
  CAS: 547-75-1
  PubChem: 96023992
  ChEBI: 81244
  LIPIDMAPS: LMST04010064
  NIKKAJI: J15.782A
